Pathway: 7,8-dihydroneopterin triphosphate biosynthesis
Organism: Streptococcus gordonii (strain Challis / ATCC 35105 / BCRC 15272 / CH1 / DL1 / V288)

Class: Cofactor biosynthesis

Sub-pathway: 7,8-dihydroneopterin triphosphate from GTP
Step 1 of 1: GTP cyclohydrolase 1, gene folE (SGO_1882), UniProt A8AZD8, EC 3.5.4.16
  GTP + H2O = 7,8-dihydroneopterin 3'-triphosphate + formate + H(+) [RHEA:17473]
  Evidence for the pathway: by sequence model
